Reaction: H2O + YPSSKVLPPVPPVQVLPPVPKLETS <-> PVPKLETS + PVPPVQVLP + YPSSKVLP (SABIO-RK)

Paenibacillus alvei: Pro-Pro endopeptidase (EC 3.4.24.89), PAV_1c07830 (K4ZRC1). Source: Discovery of a new Pro-Pro endopeptidase, PPEP-2, provides mechanistic insights into the differences in substrate specificity within the PPEP family (PMID 29794027).
  - H2O + YPSSKVLPPVPPVQVLPPVPKLETS => YPSSKVLP + PVPPVQVLP + PVPKLETS; cofactor Zn2+; rate law Michaelis-Menten; recombinant; 37 °C; concentration(unknown compound) 0.02 mg/ml, concentration(YPSSKVLPPVPPVQVLPPVPKLETS) 0 to 0.0008 M, kcat 3 ± 0.3 s^-1, kcat/Km(YPSSKVLPPVPPVQVLPPVPKLETS) 9091 M^-1 s^-1, Km(YPSSKVLPPVPPVQVLPPVPKLETS) 0.00033 ± 7e-05 M
  - H2O + YPSSKVLPPVPPVQVLPPVPKLETS => YPSSKVLP + PVPKLETS + PVPPVQVLP; cofactor Zn2+